MNXR136622: rll_547

Reaction: I3L [side 1] = I3L [side 2]
Mass and charge balanced. Transport between compartments.

The same reaction in each source database:
- ModelSEED rxn11332 (rll_547): I3L [inside] = I3L [outside]
